COQ10, Coq10p (Saccharomyces cerevisiae S288c)

Lipid-related gene in the LIPID MAPS Proteome Database (LMP007186). Gene ID 854154. UniProt Q08058.

Synonyms: -
Function: Required for the function of coenzyme Q in the respiratory chain. May serve as a chaperone or may be involved in the transport of Q6 from its site of synthesis to the catalytic sites of the respiratory complexes
Function: Required for the function of coenzyme Q in the respiratory chain. May serve as a chaperone or may be involved in the transport of Q6 from its site of synthesis to the catalytic sites of the respiratory complexes. {ECO:0000269 PubMed:16230336}.
Similarity: Belongs to the COQ10 family
Similarity: Belongs to the COQ10 family. {ECO:0000305}.
Subcellular Location: Mitochondrion inner membrane {ECO:0000269 PubMed:16230336}; Peripheral membrane protein {ECO:0000269 PubMed:16230336}; Matrix side {ECO:0000269 PubMed:16230336}.
Subcellular Location: Mitochondrion inner membrane ; Peripheral membrane protein ; Matrix side .
Subunit: Interacts with coenzyme Q
Subunit: Interacts with coenzyme Q. {ECO:0000269 PubMed:16230336}.
GO function: ubiquinone binding (IDA)
GO process: cellular respiration (IMP); ubiquinone biosynthetic process (IMP)
GO component: mitochondrial inner membrane (IDA)
Domains: Polyket_cyc; START-like domain